Causal activity model. Organism: Mus musculus.

1. activity of Npr2 [PMID 25473838]
   part of: collateral sprouting [PMID 25473838]

2. activity of Npr2 [PMID 25473838]
   part of: vestibulocochlear nerve maturation [PMID 25473838]

3. activity of Npr2 [PMID 25473838]
   part of: axonogenesis involved in innervation [PMID 25473838]

4. activity of Npr2 [PMID 25473838]
   part of: neuronal action potential [PMID 25473838]

Gene products: Npr2

Model: Npr2 mouse PMID:25473838